nimesulide
Homo sapiens, Comparative Toxicogenomics Database, MeSH C012655

Nimesulide results in increased expression of mRNA:
- BMP6, CXCL8, EREG, IL24, MET, PTGS2, SLPI (PMID 32816093)
- ANGPTL4, PLIN2, PPARA, PPARD (PMID 19415698)
- ABCB1, ABCC1 (PMID 21745461)
- CASP3 (PMID 21176579)
- CDKN1A (PMID 14567460)
- DDIT3 (PMID 24136188)
- PAWR (PMID 10833474)
- TMPRSS2 (PMID 32808185)

Nimesulide results in decreased expression of protein:
- BIRC5, SOD2 (PMID 16969492)
- CAT, GPX1 (PMID 18848576)
- CCL2, VEGFA (PMID 17380299)
- MMP9, PTGS2 (PMID 21176579)
- ABCB1 (PMID 21745461)
- ABCG2 (PMID 18581209)
- BCL2 (PMID 18564172)
- SELL (PMID 12147693)
- TNF (PMID 17878525)
- VEGFC (PMID 18509974)

Nimesulide results in increased expression of protein:
- CDKN1A, CDKN1B (PMID 14567460)
- PPARA, PPARD (PMID 19415698)
- PTGS1, PTGS2 (PMID 15482327)
- CASP3 (PMID 21176579)
- CAV1 (PMID 18848576)
- PPARG (PMID 14977856)
- VEGFA (PMID 15705899)

Nimesulide results in decreased expression of mRNA:
- PPARA, PPARG (PMID 11840453)
- ACE2 (PMID 32808185)
- BCL2 (PMID 18564172)
- CYP19A1 (PMID 15964185)
- IL1B (PMID 32816093)
- MMP9 (PMID 21176579)
- PTGS2 (PMID 15155531)
- VEGFC (PMID 18509974)

Nimesulide results in decreased activity of protein:
- ABCG2 (PMID 18581209)
- CYP19A1 (PMID 15964185)
- GSK3B (PMID 16331303)
- KCNH2 (PMID 24052561)
- PTGS2 (PMID 17164136)
- SCN5A (PMID 33617802)
- SULT1A1 (PMID 17073578)

Nimesulide affects the localization of protein:
- CTNNB1 (PMID 16331303)
- NFE2L2 (PMID 20405857)

Nimesulide results in decreased activity of:
- CYP19A1 (PMID 17315855)
- F2 (PMID 17379757)

Nimesulide results in increased phosphorylation of protein:
- MAPK1, MAPK3 (PMID 16376453)

Nimesulide results in increased expression of:
- CDKN1B (PMID 12717830)

Nimesulide affects the expression of protein:
- CXCL8 (PMID 17380299)

Nimesulide analog results in decreased activity of protein:
- CYP19A1 (PMID 20542113)

Nimesulide analog results in decreased expression of mRNA:
- CYP19A1 (PMID 20542113)

Nimesulide results in increased activity of protein:
- HSF1 (PMID 34170685)

Nimesulide results in increased cleavage of protein:
- PARP1 (PMID 19360361)

Nimesulide results in decreased activity of protein mutant form:
- PSEN2 (PMID 16331303)

Nimesulide affects the activity of protein:
- PTGR1 (PMID 25619643)

Nimesulide affects the expression of mRNA:
- PTGS2 (PMID 18197933)

Nimesulide affects the secretion of protein:
- VEGFA (PMID 15705899)

Interactions in context:
- nimesulide inhibits the reaction [LHB results in increased expression of AREG mRNA] (PMID 16888076)
- nimesulide inhibits the reaction [LHB results in increased expression of AREG protein] (PMID 16888076)
- nimesulide inhibits the reaction [Etoposide results in increased activity of BAK1 protein] (PMID 21745461)
- nimesulide inhibits the reaction [Etoposide results in increased activity of and affects the localization of BAX protein] (PMID 21745461)
- benzyloxycarbonyl-isoleucyl-glutamyl-threonyl-aspartic acid fluoromethyl ketone inhibits the reaction [nimesulide results in increased cleavage of and results in increased activity of BID protein] (PMID 19360361)
- nimesulide results in increased cleavage of and results in increased activity of BID protein (PMID 19360361)
- nimesulide inhibits the reaction [PTGS2 results in increased expression of C1QB mRNA] (PMID 11810182)
- benzyloxycarbonyl-isoleucyl-glutamyl-threonyl-aspartic acid fluoromethyl ketone inhibits the reaction [nimesulide results in increased cleavage of and results in increased activity of CASP3 protein] (PMID 19360361)
- nimesulide inhibits the reaction [Etoposide results in increased cleavage of CASP3 protein] (PMID 21745461)
- nimesulide results in increased cleavage of and results in increased activity of CASP3 protein (PMID 19360361)
- benzyloxycarbonyl-isoleucyl-glutamyl-threonyl-aspartic acid fluoromethyl ketone inhibits the reaction [nimesulide results in increased cleavage of and results in increased activity of CASP8 protein] (PMID 19360361)
- nimesulide inhibits the reaction [Etoposide results in increased cleavage of and results in increased activity of CASP8 protein] (PMID 21745461)
- nimesulide results in increased activity of and results in increased cleavage of CASP8 protein (PMID 19360361)
- benzyloxycarbonyl-isoleucyl-glutamyl-threonyl-aspartic acid fluoromethyl ketone inhibits the reaction [nimesulide results in increased cleavage of and results in increased activity of CASP9 protein] (PMID 19360361)
- nimesulide inhibits the reaction [Etoposide results in increased cleavage of and results in increased activity of CASP9 protein] (PMID 21745461)
- nimesulide results in increased cleavage of and results in increased activity of CASP9 protein (PMID 19360361)
- nimesulide inhibits the reaction [[4-Nitroquinoline-1-oxide co-treated with HRAS] results in increased expression of CCND1 mRNA] (PMID 20043093)
- 2-(2-amino-3-methoxyphenyl)-4H-1-benzopyran-4-one inhibits the reaction [nimesulide results in increased expression of CDKN1A mRNA] (PMID 16376453)
- nimesulide inhibits the reaction [PTGS2 results in decreased expression of CDKN2C mRNA] (PMID 11961048)
- nimesulide inhibits the reaction [N-Formylmethionine Leucyl-Phenylalanine results in increased expression of CXCL8 protein] (PMID 12946449)
- nimesulide inhibits the reaction [Zymosan analog results in increased expression of CXCL8 protein] (PMID 12946449)
- nimesulide analog results in decreased activity of and results in decreased expression of CYP19A1 (PMID 17315855)
- CYP1A2 protein results in increased glutathionylation of nimesulide (PMID 26524229)
- CYP1B1 protein results in increased glutathionylation of nimesulide (PMID 26524229)
- CYP2B6 protein results in increased glutathionylation of nimesulide (PMID 26524229)
- CYP2C19 protein results in increased glutathionylation of nimesulide (PMID 26524229)
- CYP2C9 protein results in increased glutathionylation of nimesulide (PMID 26524229)
- CYP2D6 protein results in increased glutathionylation of nimesulide (PMID 26524229)
- CYP3A4 protein results in increased glutathionylation of nimesulide (PMID 26524229)
- nimesulide inhibits the reaction [IL1B results in increased activity of EDNRB] (PMID 12126971)
- EPHX1 protein results in decreased glutathionylation of nimesulide (PMID 26524229)
- nimesulide inhibits the reaction [LHB results in increased expression of EREG mRNA] (PMID 16888076)
- nimesulide inhibits the reaction [Etoposide results in increased phosphorylation of H2AX protein] (PMID 21745461)
- nimesulide inhibits the reaction [[4-Nitroquinoline-1-oxide co-treated with HRAS] results in increased expression of PTGS2 mRNA] (PMID 20043093)
- [Ketotifen co-treated with nimesulide] results in decreased expression of ICAM1 protein (PMID 12121561)
- [IFNG protein co-treated with IL1A protein co-treated with TNF protein co-treated with lipopolysaccharide, Escherichia coli O111 B4] results in increased susceptibility to nimesulide (PMID 19362101)
- [Lipopolysaccharides co-treated with nimesulide] results in decreased expression of IL10 (PMID 14984594)
- [Ketotifen co-treated with nimesulide] results in decreased expression of IL1B protein (PMID 12121561)
- nimesulide inhibits the reaction [N-Formylmethionine Leucyl-Phenylalanine results in increased expression of IL1B protein] (PMID 12946449)
- nimesulide inhibits the reaction [Zymosan analog results in increased expression of IL1B protein] (PMID 12946449)
- nimesulide inhibits the reaction [N-Formylmethionine Leucyl-Phenylalanine results in increased expression of IL6 protein] (PMID 12946449)
- nimesulide inhibits the reaction [Zymosan analog results in increased expression of IL6 protein] (PMID 12946449)
- 2-(2-amino-3-methoxyphenyl)-4H-1-benzopyran-4-one inhibits the reaction [nimesulide results in increased phosphorylation of MAPK1 protein] (PMID 16376453)
- 2-(2-amino-3-methoxyphenyl)-4H-1-benzopyran-4-one inhibits the reaction [nimesulide results in increased phosphorylation of MAPK3 protein] (PMID 16376453)
- [MPO protein co-treated with Hydrogen Peroxide] results in increased oxidation of and affects the activity of nimesulide metabolite (PMID 20939553)
- [[MPO protein co-treated with Hydrogen Peroxide] results in increased oxidation of nimesulide metabolite] which results in increased chemical synthesis of nimesulide metabolite (PMID 20939553)
- [MPO protein co-treated with Hypochlorous Acid] results in increased oxidation of and affects the activity of nimesulide metabolite (PMID 20939553)
- [[MPO protein co-treated with Hypochlorous Acid] results in increased oxidation of nimesulide metabolite] which results in increased chemical synthesis of nimesulide metabolite (PMID 20939553)
- Sulfaphenazole affects the reaction [nimesulide affects the localization of NFE2L2 protein] (PMID 20405857)
- nimesulide inhibits the reaction [ciglitazone promotes the reaction [PPARA protein results in increased expression of PTGS2 mRNA]] (PMID 11840453)
- nimesulide inhibits the reaction [ciglitazone results in increased expression of PPARA mRNA] (PMID 11840453)
- nimesulide inhibits the reaction [pirinixic acid promotes the reaction [PPARA protein results in increased expression of PTGS2 mRNA]] (PMID 11840453)
- nimesulide inhibits the reaction [pirinixic acid results in increased expression of PPARA mRNA] (PMID 11840453)
- 2-chloro-5-nitrobenzanilide inhibits the reaction [nimesulide promotes the reaction [PPARG binds to PPARG promoter]] (PMID 15705899)
- [nimesulide co-treated with Doxorubicin] results in increased expression of PPARG (PMID 14567645)
- nimesulide inhibits the reaction [ciglitazone promotes the reaction [PPARG protein results in increased expression of PTGS2 mRNA]] (PMID 11840453)
- nimesulide inhibits the reaction [ciglitazone results in increased expression of PPARG mRNA] (PMID 11840453)
- nimesulide inhibits the reaction [pirinixic acid promotes the reaction [PPARG protein results in increased expression of PTGS2 mRNA]] (PMID 11840453)
- nimesulide inhibits the reaction [pirinixic acid results in increased expression of PPARG mRNA] (PMID 11840453)
- nimesulide promotes the reaction [PPARG binds to PPARG promoter] (PMID 15705899)
- PPARG mutant form inhibits the reaction [nimesulide results in increased expression of PPARG mRNA] (PMID 15705899, 15705899)
- nimesulide inhibits the reaction [ciglitazone results in increased expression of PTGS2 mRNA] (PMID 11840453)
- nimesulide inhibits the reaction [ciglitazone results in increased expression of PTGS2 protein] (PMID 11840453)
- nimesulide inhibits the reaction [pirinixic acid results in increased expression of PTGS2 mRNA] (PMID 11840453)
- nimesulide inhibits the reaction [pirinixic acid results in increased expression of PTGS2 protein] (PMID 11840453)
- nimesulide inhibits the reaction [PTGS2 protein affects the chemical synthesis of and affects the abundance of Dinoprostone] (PMID 18297109)
- nimesulide inhibits the reaction [PTGS2 protein results in increased metabolism of Arachidonic Acid] (PMID 18297109)
- [nimesulide results in decreased activity of PTGS2 protein] which results in decreased abundance of Dinoprostone (PMID 12417326)
- [Ketotifen co-treated with nimesulide] results in decreased expression of SELE protein (PMID 12121561)
- [Ketotifen co-treated with nimesulide] results in decreased expression of TNF protein (PMID 12121561)
- [Ketotifen co-treated with nimesulide] results in decreased expression of VCAM1 protein (PMID 12121561)
- [nimesulide co-treated with Doxorubicin] results in decreased expression of VEGFA protein (PMID 17431384)

Effects on cell and tissue processes:
- nimesulide results in increased apoptotic DNA fragmentation, in Pancreas, Cell Line, Tumor (PMID 12499915)
- benzyloxycarbonyl-isoleucyl-glutamyl-threonyl-aspartic acid fluoromethyl ketone inhibits the reaction [nimesulide results in increased apoptotic process], in Lung, Cell Line, Tumor (PMID 19360361)
- nimesulide promotes the reaction [FAS protein affects apoptotic process], in HeLa Cells (PMID 12970750)
- nimesulide results in increased apoptotic process, in Esophagus, Cell Line, Tumor (PMID 18564172)
- nimesulide results in increased apoptotic process, in Pancreas, Cell Line, Tumor (PMID 12499915)
- nimesulide results in increased apoptotic process, in Cell Line, Tumor (PMID 15482327, 15643499, 18423123)
- nimesulide results in increased apoptotic process, in Lung, Cell Line, Tumor (PMID 19360361)
- nimesulide results in increased apoptotic process, in Breast, Epithelial Cells, Cell Line, Tumor (PMID 19428334)
- nimesulide results in decreased cell cycle, in Esophagus, Cell Line, Tumor (PMID 18564172)
- nimesulide results in decreased cell cycle, in HT29 Cells (PMID 14567460)
- nimesulide results in decreased cell cycle, in Colon, Epithelial Cells, Cell Line, Tumor (PMID 14567460)
- [nimesulide co-treated with TNF protein co-treated with IFNG protein co-treated with IL1A protein co-treated with IL6 protein co-treated with Lipopolysaccharides] results in increased cell death, in Hep G2 Cells (PMID 28733206)
- nimesulide results in decreased cell population proliferation, in Esophagus, Cell Line, Tumor (PMID 18564172)
- nimesulide results in decreased cell population proliferation, in Pancreas, Cell Line, Tumor (PMID 12499915)
- nimesulide results in decreased cell population proliferation, in Cell Line, Tumor (PMID 15482327, 19440670)
- nimesulide results in decreased cell population proliferation, in Breast, Epithelial Cells, Cell Line, Tumor (PMID 19428334)
- nimesulide results in decreased cell population proliferation, in HT29 Cells (PMID 12417326, 14567460)
- nimesulide results in decreased cell population proliferation, in Colon, Epithelial Cells, Cell Line, Tumor (PMID 14567460)
- nimesulide results in decreased cell population proliferation, in Hep G2 Cells (PMID 24189122)
- [nimesulide results in decreased cell population proliferation] which results in decreased abundance of Dinoprostone, in Esophagus, Cell Line, Tumor (PMID 18564172)
- nimesulide results in decreased histamine secretion mediated by immunoglobulin, in Synovial Membrane, Mast Cells (PMID 9082935)
- nimesulide inhibits the reaction [N-Formylmethionine Leucyl-Phenylalanine results in increased leukocyte chemotaxis], in Neutrophils, Cells, Cultured (PMID 7805766)
- nimesulide results in increased positive regulation of cell death, in Hepatocytes, Cells, Cultured (PMID 26524229)
